L-methionine biosynthesis via salvage pathway in Vibrio vulnificus (strain YJ016)

Class: Amino-acid biosynthesis

Sub-pathway: S-methyl-5-thio-alpha-D-ribose 1-phosphate from S-methyl-5'-thioadenosine (hydrolase route)
Step 1 of 2: 5'-methylthioadenosine/S-adenosylhomocysteine nucleosidase, gene mtnN (VV0635), UniProt Q7MNT0, EC 3.2.2.9
  S-adenosyl-L-homocysteine + H2O = S-(5-deoxy-D-ribos-5-yl)-L-homocysteine + adenine [RHEA:17805]
  S-methyl-5'-thioadenosine + H2O = 5-(methylsulfanyl)-D-ribose + adenine [RHEA:13617]
  5'-deoxyadenosine + H2O => 5-deoxy-D-ribose + adenine [RHEA:29859]
  Function: Catalyzes the irreversible cleavage of the glycosidic bond in both 5'-methylthioadenosine (MTA) and S-adenosylhomocysteine (SAH/AdoHcy) to adenine and the corresponding thioribose, 5'-methylthioribose and S-ribosylhomocysteine, respectively. Also cleaves 5'-deoxyadenosine, a toxic by-product of radical S-adenosylmethionine (SAM) enzymes, into 5-deoxyribose and adenine.
  Evidence for the pathway: by sequence model
